# FOXF2 (forkhead box F2)

Organism: Homo sapiens
Source: TRRUST v2
Content: regulatory links found by sentence-based text mining and checked by hand

Activated targets (3):
- WASF2 (WASP family member 2): PMID 19562724
- CXCL12 (C-X-C motif chemokine ligand 12): PMID 19562724
- BAMBI (BMP and activin membrane bound inhibitor): PMID 19562724

Repressed targets (5):
- ITGB1 (integrin subunit beta 1): PMID 19562724
- MT1F (metallothionein 1F): PMID 19562724
- PSG7 (pregnancy specific beta-1-glycoprotein 7): PMID 19562724
- MT1E (metallothionein 1E): PMID 19562724
- PDGFA (platelet derived growth factor subunit A): PMID 19562724
